GLCE
Organism: Homo sapiens
Identifier: O94923
Protein name: D-glucuronyl C5-epimerase

Regulation collected from pathway and interaction resources:
1. CTNNB1 (Catenin beta-1) induces transcription of GLCE [TFactS, TRRUST; PMID 15853773, 22805760]
2. TCF7L2 (Transcription factor 7-like 2) induces transcription of GLCE [DoRothEA-A, HTRI, HTRIdb, TFactS, TRRUST, DoRothEA confidence A; PMID 15853773, 22805760]
3. AR (Androgen receptor) regulates transcription of GLCE [HTRIdb; PMID 20610535]

Intercellular roles and location: intracellular, transmembrane